Causal activity model. Organism: Mus musculus.

1. long-chain fatty acid-CoA ligase activity, enabled by Acsl4 [sequence orthology: PMID 15683247]
   alpha-linolenate + ATP(4-) + coenzyme A(4-) => diphosphate(3-) + adenosine 5'-monophosphate(2-) + alpha-linolenoyl-CoA(4-) [PMID 15683247]
   occurs in: endoplasmic reticulum membrane [PMID 15683247]
   part of: fatty acid biosynthetic process (primary output (4Z,7Z,10Z,13Z,16Z,19Z)-docosahexaenoate; primary input alpha-linolenate) [PMID 38016515]
   provides input for step 2 (Fads2 acyl-CoA 6-desaturase activity)

2. acyl-CoA 6-desaturase activity, enabled by Fads2 [mutant phenotype: PMID 19172737, PMID 19351970]
   dioxygen + NADH(2-) + alpha-linolenoyl-CoA(4-) => water + NAD(1-) + (6Z,9Z,12Z,15Z)-octadecatetraenoyl-CoA(4-)
   occurs in: endoplasmic reticulum membrane [PMID 19351970]
   part of: fatty acid biosynthetic process (primary output (4Z,7Z,10Z,13Z,16Z,19Z)-docosahexaenoate; primary input alpha-linolenate) [PMID 19172737, PMID 32272092]
   provides input for step 3 (Elovl5 fatty acid elongase activity)

3. fatty acid elongase activity, enabled by Elovl5 [mutant phenotype: PMID 18838740]
   NADPH + malonyl-CoA(5-) + (6Z,9Z,12Z,15Z)-octadecatetraenoyl-CoA(4-) => water + carbon dioxide + NADP(+) + coenzyme A(4-) + (8Z,11Z,14Z,17Z)-icosatetraenoyl-CoA(4-)
   occurs in: endoplasmic reticulum membrane [PMID 18838740]
   part of: fatty acid biosynthetic process (primary output (4Z,7Z,10Z,13Z,16Z,19Z)-docosahexaenoate; primary input alpha-linolenate) [PMID 18838740]
   provides input for step 4 (Fads1 acyl-CoA (8-3)-desaturase activity)

4. acyl-CoA (8-3)-desaturase activity, enabled by Fads1 [mutant phenotype: PMID 27382320]
   dioxygen + NADH(2-) + (8Z,11Z,14Z,17Z)-icosatetraenoyl-CoA(4-) => water + NAD(1-) + (5Z,8Z,11Z,14Z,17Z)-icosapentaenoyl-CoA(4-)
   occurs in: endoplasmic reticulum membrane [PMID 19351970]
   part of: fatty acid biosynthetic process (primary output (4Z,7Z,10Z,13Z,16Z,19Z)-docosahexaenoate; primary input alpha-linolenate) [PMID 19351970]
   provides input for step 5 (Elovl2 fatty acid elongase activity)

5. fatty acid elongase activity, enabled by Elovl2 [direct assay: PMID 12371743]
   NADPH + malonyl-CoA(5-) + (5Z,8Z,11Z,14Z,17Z)-icosapentaenoyl-CoA(4-) => water + carbon dioxide + NADP(+) + coenzyme A(4-) + (7Z,10Z,13Z,16Z,19Z)-docosapentaenoyl-CoA(4-)
   occurs in: endoplasmic reticulum membrane [PMID 38725284]
   part of: fatty acid biosynthetic process (primary output (4Z,7Z,10Z,13Z,16Z,19Z)-docosahexaenoate; primary input alpha-linolenate) [PMID 11734571]
   provides input for step 6 (Elovl2 fatty acid elongase activity)

6. fatty acid elongase activity, enabled by Elovl2 [direct assay: PMID 12371743]
   NADPH + malonyl-CoA(5-) + (7Z,10Z,13Z,16Z,19Z)-docosapentaenoyl-CoA(4-) => water + carbon dioxide + NADP(+) + coenzyme A(4-) + (9Z,12Z,15Z,18Z,21Z)-tetracosapentaenoyl-CoA(4-)
   occurs in: endoplasmic reticulum membrane [PMID 38725284]
   part of: fatty acid biosynthetic process (primary output (4Z,7Z,10Z,13Z,16Z,19Z)-docosahexaenoate; primary input alpha-linolenate) [PMID 11734571]
   provides input for step 7 (Fads2 acyl-CoA desaturase activity)

7. acyl-CoA desaturase activity, enabled by Fads2 [mutant phenotype: PMID 18838740]
   dioxygen + NADH(2-) + (9Z,12Z,15Z,18Z,21Z)-tetracosapentaenoyl-CoA(4-) => water + NAD(1-) + (6Z,9Z,12Z,15Z,18Z,21Z)-tetracosahexaenoyl-CoA(4-)
   occurs in: endoplasmic reticulum membrane [PMID 19351970]
   part of: fatty acid biosynthetic process (primary output (4Z,7Z,10Z,13Z,16Z,19Z)-docosahexaenoate; primary input alpha-linolenate) [PMID 11734571, PMID 19351970]
   provides input for step 9 (Abcd2 long-chain fatty acid transmembrane transporter activity); step 8 (Abcd1 long-chain fatty acid transmembrane transporter activity)

8. long-chain fatty acid transmembrane transporter activity, enabled by Abcd1 [genetic interaction: PMID 16223892]
   ends in: endoplasmic reticulum membrane; peroxisomal matrix
   occurs in: peroxisomal membrane [PMID 16223892]
   part of: fatty acid biosynthetic process (primary output (4Z,7Z,10Z,13Z,16Z,19Z)-docosahexaenoate; primary input alpha-linolenate) [PMID 16223892]
   primary input: (6Z,9Z,12Z,15Z,18Z,21Z)-tetracosahexaenoyl-CoA(4-)
   provides input for step 10 (Acox1 acyl-CoA oxidase activity)

9. long-chain fatty acid transmembrane transporter activity, enabled by Abcd2 [sequence orthology: PMID 21145416]
   ends in: endoplasmic reticulum membrane; peroxisomal matrix
   occurs in: peroxisomal membrane [PMID 8577752]
   part of: fatty acid biosynthetic process (primary output (4Z,7Z,10Z,13Z,16Z,19Z)-docosahexaenoate; primary input alpha-linolenate) [PMID 16223892]
   primary input: (6Z,9Z,12Z,15Z,18Z,21Z)-tetracosahexaenoyl-CoA(4-)
   provides input for step 10 (Acox1 acyl-CoA oxidase activity)

10. acyl-CoA oxidase activity, enabled by Acox1 [mutant phenotype: PMID 8798738]
   dioxygen + (6Z,9Z,12Z,15Z,18Z,21Z)-tetracosahexaenoyl-CoA(4-) => hydrogen peroxide + (2E,6Z,9Z,12Z,15Z,18Z,21Z)-tetracosaheptaenoyl-CoA(4-)
   occurs in: peroxisomal matrix [PMID 8798738]
   part of: fatty acid biosynthetic process (primary output (4Z,7Z,10Z,13Z,16Z,19Z)-docosahexaenoate; primary input alpha-linolenate) [PMID 11734571, PMID 8798738]; fatty acid beta-oxidation using acyl-CoA oxidase (part of fatty acid biosynthetic process (primary output (4Z,7Z,10Z,13Z,16Z,19Z)-docosahexaenoate; primary input alpha-linolenate))
   provides input for step 12 (Hsd17b4 3-hydroxyacyl-CoA dehydratase activity); step 11 (Ehhadh 3-hydroxyacyl-CoA dehydratase activity)

11. 3-hydroxyacyl-CoA dehydratase activity, enabled by Ehhadh [mutant phenotype: PMID 34651140]
   input: (2E,6Z,9Z,12Z,15Z,18Z,21Z)-tetracosaheptaenoyl-CoA(4-); water
   occurs in: peroxisomal matrix [PMID 39766215]
   part of: fatty acid biosynthetic process (primary output (4Z,7Z,10Z,13Z,16Z,19Z)-docosahexaenoate; primary input alpha-linolenate) [PMID 34651140]; fatty acid beta-oxidation using acyl-CoA oxidase (part of fatty acid biosynthetic process (primary output (4Z,7Z,10Z,13Z,16Z,19Z)-docosahexaenoate; primary input alpha-linolenate)) [PMID 34651140]
   provides input for step 14 (Hsd17b4 (3S)-3-hydroxyacyl-CoA dehydrogenase (NAD+) activity); step 13 (Ehhadh (3S)-3-hydroxyacyl-CoA dehydrogenase (NAD+) activity)

12. 3-hydroxyacyl-CoA dehydratase activity, enabled by Hsd17b4 [mutant phenotype: PMID 10748062]
   input: water; (2E,6Z,9Z,12Z,15Z,18Z,21Z)-tetracosaheptaenoyl-CoA(4-)
   occurs in: peroxisomal matrix [PMID 10748062]
   part of: fatty acid biosynthetic process (primary output (4Z,7Z,10Z,13Z,16Z,19Z)-docosahexaenoate; primary input alpha-linolenate) [PMID 10748062, PMID 11734571, PMID 16484321]; fatty acid beta-oxidation using acyl-CoA oxidase (part of fatty acid biosynthetic process (primary output (4Z,7Z,10Z,13Z,16Z,19Z)-docosahexaenoate; primary input alpha-linolenate)) [PMID 16484321]
   provides input for step 14 (Hsd17b4 (3S)-3-hydroxyacyl-CoA dehydrogenase (NAD+) activity); step 13 (Ehhadh (3S)-3-hydroxyacyl-CoA dehydrogenase (NAD+) activity)

13. (3S)-3-hydroxyacyl-CoA dehydrogenase (NAD+) activity, enabled by Ehhadh [mutant phenotype: PMID 34651140]
   occurs in: peroxisomal matrix [PMID 39766215]
   output: (6Z,9Z,12Z,15Z,18Z,21Z)-3-oxotetracosahexaenoyl-CoA(4-)
   part of: fatty acid biosynthetic process (primary output (4Z,7Z,10Z,13Z,16Z,19Z)-docosahexaenoate; primary input alpha-linolenate) [PMID 34651140]; fatty acid beta-oxidation using acyl-CoA oxidase (part of fatty acid biosynthetic process (primary output (4Z,7Z,10Z,13Z,16Z,19Z)-docosahexaenoate; primary input alpha-linolenate)) [PMID 34651140]
   provides input for step 17 (Scp2 acetyl-CoA C-acyltransferase activity); step 16 (Acaa1a acetyl-CoA C-acyltransferase activity); step 15 (Acaa1b acetyl-CoA C-acyltransferase activity)

14. (3S)-3-hydroxyacyl-CoA dehydrogenase (NAD+) activity, enabled by Hsd17b4 [mutant phenotype: PMID 10748062]
   occurs in: peroxisomal matrix [PMID 10748062]
   output: (6Z,9Z,12Z,15Z,18Z,21Z)-3-oxotetracosahexaenoyl-CoA(4-)
   part of: fatty acid biosynthetic process (primary output (4Z,7Z,10Z,13Z,16Z,19Z)-docosahexaenoate; primary input alpha-linolenate) [PMID 10748062, PMID 11734571, PMID 16484321]; fatty acid beta-oxidation using acyl-CoA oxidase (part of fatty acid biosynthetic process (primary output (4Z,7Z,10Z,13Z,16Z,19Z)-docosahexaenoate; primary input alpha-linolenate)) [PMID 16484321]
   provides input for step 17 (Scp2 acetyl-CoA C-acyltransferase activity); step 16 (Acaa1a acetyl-CoA C-acyltransferase activity); step 15 (Acaa1b acetyl-CoA C-acyltransferase activity)

15. acetyl-CoA C-acyltransferase activity, enabled by Acaa1b [genetic interaction: PMID 15043762]
   coenzyme A(4-) + (6Z,9Z,12Z,15Z,18Z,21Z)-3-oxotetracosahexaenoyl-CoA(4-) => acetyl-CoA(4-) + (4Z,7Z,10Z,13Z,16Z,19Z)-docosahexaenoyl-CoA(4-)
   occurs in: peroxisomal matrix [PMID 15043762]
   part of: fatty acid biosynthetic process (primary output (4Z,7Z,10Z,13Z,16Z,19Z)-docosahexaenoate; primary input alpha-linolenate) [PMID 15043762]; fatty acid beta-oxidation using acyl-CoA oxidase (part of fatty acid biosynthetic process (primary output (4Z,7Z,10Z,13Z,16Z,19Z)-docosahexaenoate; primary input alpha-linolenate)) [PMID 15589695]
   provides input for step 18 (Acot8 long-chain fatty acyl-CoA hydrolase activity)

16. acetyl-CoA C-acyltransferase activity, enabled by Acaa1a [genetic interaction, sequence orthology: PMID 11734571, PMID 15043762]
   coenzyme A(4-) + (6Z,9Z,12Z,15Z,18Z,21Z)-3-oxotetracosahexaenoyl-CoA(4-) => acetyl-CoA(4-) + (4Z,7Z,10Z,13Z,16Z,19Z)-docosahexaenoyl-CoA(4-)
   occurs in: peroxisomal matrix
   part of: fatty acid biosynthetic process (primary output (4Z,7Z,10Z,13Z,16Z,19Z)-docosahexaenoate; primary input alpha-linolenate) [PMID 11734571, PMID 15043762]; fatty acid beta-oxidation using acyl-CoA oxidase (part of fatty acid biosynthetic process (primary output (4Z,7Z,10Z,13Z,16Z,19Z)-docosahexaenoate; primary input alpha-linolenate)) [PMID 11734571]
   provides input for step 18 (Acot8 long-chain fatty acyl-CoA hydrolase activity)

17. acetyl-CoA C-acyltransferase activity, enabled by Scp2 [sequence orthology: PMID 11734571]
   coenzyme A(4-) + (6Z,9Z,12Z,15Z,18Z,21Z)-3-oxotetracosahexaenoyl-CoA(4-) => (4Z,7Z,10Z,13Z,16Z,19Z)-docosahexaenoyl-CoA(4-) + acetyl-CoA(4-)
   occurs in: peroxisomal matrix
   part of: fatty acid biosynthetic process (primary output (4Z,7Z,10Z,13Z,16Z,19Z)-docosahexaenoate; primary input alpha-linolenate) [PMID 11734571]; fatty acid beta-oxidation using acyl-CoA oxidase (part of fatty acid biosynthetic process (primary output (4Z,7Z,10Z,13Z,16Z,19Z)-docosahexaenoate; primary input alpha-linolenate))
   provides input for step 18 (Acot8 long-chain fatty acyl-CoA hydrolase activity)

18. long-chain fatty acyl-CoA hydrolase activity, enabled by Acot8 [direct assay: PMID 11673457]
   water + (4Z,7Z,10Z,13Z,16Z,19Z)-docosahexaenoyl-CoA(4-) => coenzyme A(4-) + (4Z,7Z,10Z,13Z,16Z,19Z)-docosahexaenoate
   occurs in: peroxisomal matrix [PMID 11673457]
   part of: fatty acid biosynthetic process (primary output (4Z,7Z,10Z,13Z,16Z,19Z)-docosahexaenoate; primary input alpha-linolenate) [PMID 11734571]
   small-molecule inhibitor (-): coenzyme A(4-) [PMID 11673457]
   provides input for step 19 (Tmem135 transporter activity)

19. transporter activity, enabled by Tmem135 [mutant phenotype: PMID 36599953]
   occurs in: peroxisomal membrane [PMID 36599953]
   part of: fatty acid biosynthetic process (primary output (4Z,7Z,10Z,13Z,16Z,19Z)-docosahexaenoate; primary input alpha-linolenate) [PMID 36599953]; transport (ends in endoplasmic reticulum lumen; primary input (4Z,7Z,10Z,13Z,16Z,19Z)-docosahexaenoate) [PMID 36599953]
   primary input: (4Z,7Z,10Z,13Z,16Z,19Z)-docosahexaenoate
   starts from: peroxisomal matrix

Gene products: Abcd1, Abcd2, Acaa1a, Acaa1b, Acot8, Acox1, Acsl4, Ehhadh, Elovl2, Elovl5, Fads1, Fads2, Hsd17b4, Scp2, Tmem135

Model: Alpha-linolenic acid metabolic process (Mouse)